NXF5-NXT2 mRNA nuclear export factor complex
Type: complex
Organism: Homo sapiens
Identifier: SIGNOR-C619
Members: NXF5, NXT2

Targets:
NXF5-NXT2 mRNA nuclear export factor complex (complex) up-regulates mRNA_nuclear_export (phenotype) (indirect). PMID 23754955